Pathway: polypeptide chain elongation
Organism: Synechococcus elongatus (strain ATCC 33912 / PCC 7942 / FACHB-805) (Anacystis nidulans R2)

Class: Protein biosynthesis

Member: Elongation factor P, gene efp (Synpcc7942_2565), UniProt Q54760
  Location: Cytoplasm
  Function: Involved in peptide bond synthesis. Stimulates efficient translation and peptide-bond synthesis on native or reconstituted 70S ribosomes in vitro. Probably functions indirectly by altering the affinity of the ribosome for aminoacyl-tRNA, thus increasing their reactivity as acceptors for peptidyl transferase (By similarity).
